Pathway figure: Upregulated fatty acid biosynthesis and bypassing of defective CI in the heart of Ndufs4 KO mice
Paper: Tissue‐Specific Regulation of Fatty Acid Metabolism in a Mouse Model of Isolated Complex I Deficiency. Sibonelo Glen Khumalo, et al. Proteomics. 2025 Jun 01;25(13). PMC12246773, F3
Possible Homo sapiens genes, matched automatically to the figure's text: ACLY, ACACA, ACACB, FASN, TECR, SLC25A1, ACAD11
Possible Mus musculus genes, matched automatically to the figure's text: Acly, Acaca, Acacb, Fasn, Tecr, Slc25a1, Acad11

Caption: Upregulated fatty acid biosynthesis and bypassing of defective CI in the heart of Ndufs4 KO mice. Proteins involved in these pathways are illustrated, with green indicating upregulation and red indicating downregulation. In the presence of isolated complex I deficiency (ICD), proteins involved in fatty acid synthesis are upregulated along with the ACAD11 involved in fatty acid oxidation. Upregulated ACAD11 facilitates the transfer of electrons to the OXPHOS system via the ETF; QO pathway. ACACA indicates acetyl‐CoA carboxylase α; ACACB, acetyl‐CoA carboxylase β; ACAD11, acyl‐CoA dehydrogenase family member 11; ACLY, ATP‐citrate synthase; CoQ, reduced ubiquinone; ETF: QO, electron transfer flavoprotein: ubiquinone oxidoreductase; FAD, oxidised flavin amide adenine dinucleotide; FADH2, reduced nicotine amide adenine dinucleotide; FASN, fatty acid synthase; NAD+, oxidised nicotine amide adenine dinucleotide; NADH, reduced nicotine amide adenine dinucleotide; NADP+; oxidised nicotinamide dinucleotide phosphate; NADPH, reduced nicotinamide dinucleotide phosphate; SLC25A1, tricarboxylate transport protein; TECRL, very‐long‐chain enoyl‐CoA reductase
